(S)-3-hydroxy-(7Z)-tetradecenoyl-CoA (cpd36033) in ModelSEED biochemistry

formula C35H56N7O18P3S, charge -4, mass 987.845; SMILES CCCCCC/C=C\CCC[C@H](O)CC(=O)SCCNC(=O)CCNC(=O)[C@H](O)C(C)(C)COP(=O)([O-])OP(=O)([O-])OC[C@H]1O[C@@H](n2cnc3c(N)ncnc32)[C@H](O)[C@@H]1OP(=O)([O-])[O-]; InChIKey WGCARZJTIJIWSL-JCJYIPITSA-J

Synonyms: (S)-3-hydroxy-14:1-delta7-CoA; (S)-3-hydroxy-7-cis-tetradecenoyl-CoA

MetaCyc CPD-19154

Formed in:
- NADH + H+ + 3-oxo-(7Z)-tetradecenoyl-CoA <=> NAD + (S)-3-hydroxy-(7Z)-tetradecenoyl-CoA (rxn41212)
Consumed in:
- (S)-3-hydroxy-(7Z)-tetradecenoyl-CoA <=> H2O + (2E,7Z)-tetradecenoyl-CoA (rxn45966)